Lipoprotein biosynthesis (signal peptide cleavage) in Shewanella piezotolerans (strain WP3 / JCM 13877)

Class: Protein modification

Member: Lipoprotein signal peptidase, gene lspA (swp_3727), UniProt B8CSC0, EC 3.4.23.36
  Release of signal peptides from bacterial membrane prolipoproteins. Hydrolyzes -Xaa-Yaa-Zaa-|-(S,diacylglyceryl)Cys-, in which Xaa is hydrophobic (preferably Leu), and Yaa (Ala or Ser) and Zaa (Gly or Ala) have small, neutral side chains.
  Location: Cell inner membrane; Multi-pass membrane protein
  Evidence for the pathway: by sequence model
